MNXR174388: 4-beta-D-glucan cellobiohydrolase (non-reducing end)

Reaction: a cellodextrin (MNXM46032) + H2O (WATER) = beta-cellobiose (MNXM726890)
Not balanced or not checked.
Compounds:
- a cellodextrin (MNXM46032; metacycM:Cellodextrins), C24H40O19*2, charge 0, SMILES [*][C@H]1[C@H](O)[C@@H](O)[C@H](O[C@H]2[C@H](O)[C@@H](O)[C@H](O[C@H]3[C@H](O)[C@@H](O)[C@H](O[C@H]4[C@H](O)[C@@H](O)[C@H]([*])O[C@@H]4CO)O[C@@H]3CO)O[C@@H]2CO)O[C@@H]1CO
- H2O (WATER; mnx:WATER), H2O, charge 0, SMILES [H]O[H]
- beta-cellobiose (MNXM726890; chebi:36217), C12H22O11, charge 0, SMILES OC[C@H]1O[C@@H](O[C@H]2[C@H](O)[C@@H](O)[C@H](O)O[C@@H]2CO)[C@H](O)[C@@H](O)[C@@H]1O
EC numbers: 3.2.1.91 (cellulose 1,4-beta-cellobiosidase (non-reducing end))

The same reaction in each source database:
- ModelSEED rxn18004 (4-beta-D-glucan cellobiohydrolase (non-reducing end); 1,4-beta-D-glucan cellobiohydrolase; 1,4-beta-glucan cellobiosidase; 3.2.1.91-RXN.c; C1 cellulase; CBH 1; avicelase; beta-1,4-glucan cellobiohydrolase; beta-1,4-glucan cellobiosylhydrolase; cellobiohydrolase; cellobiohydrolase I; cellobiosidase; cellulose 1,4-beta-cellobiosidase (non-reducing end); exo-beta-1,4-glucan cellobiohydrolase; exo-cellobiohydrolase; exoglucanase): H2O + Cellodextrins = beta-Cellobiose
